Biotin biosynthesis in Brucella melitensis biotype 2 (strain ATCC 23457)

Class: Cofactor biosynthesis

Sub-pathway: biotin from 7,8-diaminononanoate
Step 1 of 2: ATP-dependent dethiobiotin synthetase BioD, gene bioD (BMEA_B0467), UniProt C0RL24, EC 6.3.3.3
  (7R,8S)-7,8-diammoniononanoate + CO2 + ATP = (4R,5S)-dethiobiotin + ADP + phosphate + 3 H(+) [RHEA:15805]
  Cofactors: Mg(2+)
  Location: Cytoplasm
  Function: Catalyzes a mechanistically unusual reaction, the ATP-dependent insertion of CO2 between the N7 and N8 nitrogen atoms of 7,8-diaminopelargonic acid (DAPA, also called 7,8-diammoniononanoate) to form a ureido ring.
  Evidence for the pathway: by sequence model
Step 2 of 2: Biotin synthase, gene bioB (BMEA_B0469), UniProt C0RL26, EC 2.8.1.6
  (4R,5S)-dethiobiotin + (sulfur carrier)-SH + 2 reduced [2Fe-2S]-[ferredoxin] + 2 S-adenosyl-L-methionine = (sulfur carrier)-H + biotin + 2 5'-deoxyadenosine + 2 L-methionine + 2 oxidized [2Fe-2S]-[ferredoxin] [RHEA:22060]
  Cofactors: [4Fe-4S] cluster, [2Fe-2S] cluster
  Function: Catalyzes the conversion of dethiobiotin (DTB) to biotin by the insertion of a sulfur atom into dethiobiotin via a radical-based mechanism.
  Evidence for the pathway: by sequence model
